A KEGG ortholog group

Functional classification:
- KEGG Orthology (KO) > Brite Hierarchies > Protein families: genetic information processing > Ribosome biogenesis
- Enzymes > 5. Isomerases > 5.6  Isomerases altering macromolecular conformation > 5.6.2  Enzymes altering nucleic acid conformation > 5.6.2.7  DEAD-box RNA helicase
- Ribosome biogenesis > Eukaryotic type > 90S particles > Helicases

Name of this ortholog: ATP-dependent RNA helicase DDX10/DBP4
KEGG ortholog K14776
Symbol: DDX10, DBP4
EC: 5.6.2.7

Genes in model organisms:
- Homo sapiens (human): DDX10
- Mus musculus (house mouse): Ddx10
- Drosophila melanogaster (fruit fly): CG5800
- Caenorhabditis elegans (nematode): ddx-10
- Saccharomyces cerevisiae (budding yeast): HCA4
- Arabidopsis thaliana (thale cress): AT5G54910
- Rattus norvegicus (rat): Ddx10
- Danio rerio (zebrafish): ddx10
- Schizosaccharomyces pombe (fission yeast): hca4
- Oryza sativa japonica (Japanese rice): 4343385

Cross-references:
- COG: COG0513
- GO: 0003724

References:
- Kos M and Tollervey D. The Putative RNA Helicase Dbp4p Is Required for Release of the U14 snoRNA from Preribosomes in Saccharomyces cerevisiae. Mol Cell 20:53-64 (2005) doi:10.1016/j.molcel.2005.08.022
